NUBP2
Organism: Homo sapiens
Identifier: Q9Y5Y2
Protein name: Cytosolic Fe-S cluster assembly factor NUBP2

Regulation collected from pathway and interaction resources:
- Binding partners, no direction known: NUBP1 [HINT, IntAct; PMID 18573874, 33961781]; NUBPL [HuRI, IntAct; PMID 32296183]

Intercellular roles and location: intracellular